Pathway: thiamine diphosphate biosynthesis
Organism: Legionella pneumophila subsp. pneumophila (strain Philadelphia 1 / ATCC 33152 / DSM 7513)

Class: Cofactor biosynthesis

Member: 4-amino-5-hydroxymethyl-2-methylpyrimidine phosphate synthase, gene thi5 (lpg1565), UniProt Q5ZV75, EC 2.-.-.-
  N(6)-(pyridoxal phosphate)-L-lysyl-[4-amino-5-hydroxymethyl-2-methylpyrimidine phosphate synthase] + L-histidyl-[4-amino-5-hydroxymethyl-2-methylpyrimidine phosphate synthase] + 2 Fe(3+) + 4 H2O => L-lysyl-[4-amino-5-hydroxymethyl-2-methylpyrimidine phosphate synthase] + (2S)-2-amino-5-hydroxy-4-oxopentanoyl-[4-amino-5-hydroxymethyl-2-methylpyrimidine phosphate synthase] + 4-amino-2-methyl-5-(phosphooxymethyl)pyrimidine + 3-oxopropanoate + 2 Fe(2+) + 2 H(+) [RHEA:65756] PMID:33034117
  Cofactors: Fe cation
  Evidence for the pathway: curator inference (PMID:33034117)
